D-Urobilinogen (cpd03431) in ModelSEED biochemistry

formula C33H40N4O6, charge -2, mass 588.0; SMILES C=CC1=C(C)C(Cc2[nH]c(Cc3[nH]c(CC4NC(=O)C(C)=C4CC)c(C)c3CCC(=O)[O-])c(CCC(=O)[O-])c2C)NC1=O; InChIKey KSQFFJKKJAEKTB-UHFFFAOYSA-L

KEGG C05791; MetaCyc CPD-17978

Formed in:
- 2 H2O + 4 H+ + Bilirubin-bisglucuronoside <=> 2 Glucuronate + D-Urobilinogen (rxn03387, EC 3.2.1.31)
- 2 H2O + 6 H+ + Bilirubin-bisglucuronoside + Donor <=> 2 Glucuronate + D-Urobilinogen + Oxidized donor (rxn11641, EC 1.-.-.-, 3.2.1.31)
- 2 H2O + Bilirubin-bisglucuronoside + 3 AH2 <=> 2 Glucuronate + D-Urobilinogen + 3 A (rxn14254, EC 1.-.-.-, 3.2.1.31)
- 2 H2O + Bilirubin-bisglucuronoside + 3 AH2 <=> D-Urobilinogen + 2 beta-D-Glucuronic acid + 3 A (rxn15504, EC 1.-.-.-)
Consumed in:
- O2 + 2 D-Urobilinogen => 2 H2O + 2 D-Urobilin (rxn00051)
- 2 H+ + D-Urobilinogen <=> Urobilinogen (rxn04150)